MNXR149563: alpha-pinene monooxygenase

Reaction: NADH + alpha-pinene + H(+) + O2 = alpha-Pinene-oxide + NAD(+) + H2O
Mass and charge balanced.
Compounds:
- NADH (MNXM10; chebi:57945), C21H27N7O14P2, charge -2, SMILES NC(=O)C1=CN([C@@H]2O[C@H](COP(=O)([O-])OP(=O)([O-])OC[C@H]3O[C@@H](N4C=NC5=C4N=CN=C5N)[C@H](O)[C@@H]3O)[C@@H](O)[C@H]2O)C=CC1
- alpha-pinene (MNXM1364660; chebi:36740), C10H16, charge 0, SMILES CC1=CCC2CC1C2(C)C
- H(+) (MNXM1; mnx:PROTON), H, charge 1, SMILES [H+]
- O2 (MNXM735438; chebi:15379), O2, charge 0, SMILES O=O
- alpha-Pinene-oxide (MNXM2972; keggC:C02759), C10H16O, charge 0, SMILES CC12OC1C[C@@H]1C[C@H]2C1(C)C
- NAD(+) (MNXM8; chebi:57540), C21H26N7O14P2, charge -1, SMILES NC(=O)C1=CC=C[N+]([C@@H]2O[C@H](COP(=O)([O-])OP(=O)([O-])OC[C@H]3O[C@@H](N4C=NC5=C4N=CN=C5N)[C@H](O)[C@@H]3O)[C@@H](O)[C@H]2O)=C1
- H2O (WATER; mnx:WATER), H2O, charge 0, SMILES [H]O[H]
EC numbers: 1.14.13.-

The same reaction in each source database:
- KEGG R06406 (alpha-pinene monooxygenase): alpha-Pinene + NADH + H+ + Oxygen <=> alpha-Pinene-oxide + NAD+ + H2O
- ModelSEED rxn39713 (alpha-Pinene monooxygenase): NADH + O2 + H+ + alpha-Pinene = H2O + NAD + alpha-Pinene-oxide
